EC 1.1.1.23: histidinol dehydrogenase (BRENDA) (part 1 of 3)
Reaction: L-histidinol + 2 NAD+ + H2O = L-histidine + 2 NADH + 3 H+
Class: Oxidoreductases > Acting on the CH-OH group of donors > With NAD+ or NADP+ as acceptor
Synonyms: 11412251, BN980_GECA03s06082g, BsHDH, GcHDH, HDH, HIS4 protein, HisD, histidinol dehydrogenase, HLDase, L-histidinol dehydrogenase
BRENDA pathways: histidine metabolism
KEGG pathways: Biosynthesis of secondary metabolites; Histidine metabolism
MetaCyc pathways: L-histidine biosynthesis

Protein:
- Salmonella enterica subsp. enterica serovar Typhimurium, Brassica oleracea, Escherichia coli, Geobacillus stearothermophilus, Sporosarcina psychrophila, [Bacillus] caldolyticus, Paenarthrobacter histidinolovorans, Bos taurus, Brucella suis, Geotrichum candidum, Brucella sp. [Grubmeyer 1999, Kheirolomoom 1994, Nagai 1994, Nagai 1993, Nagai 1992, Nagai 1991b, Grubmeyer 1986, Görisch 1985, Andorn 1982, Feingold 1981, Burger 1981, Burger 1979, Bitar 1977, Lindsay 1977, Yang 1973, Loper 1965, Adams 1954, Wadud 2002, Joseph 2007, Abdo 2008, Pahwa 2008, Turtaut 2011, Abdo 2011, Turtaut 2014, Koehler 2017]
- asparagus shoots; Asparagus officinalis [Nagai 1991b]
- cabbage; Brassica oleracea [Kanaori 1997]
- contains probably multiple L-histidinol isoenzymes encoded by different genes; Brassica oleracea [Nagai 1991a]
- cucumber shoots; Cucumis sativus [Nagai 1991b]
- eggplant shoots; Solanum melongena [Nagai 1991b]
- lettuce shoots; Lactuca sativa [Nagai 1991b]
- obtained by transformation; Bacillus subtilis, Bacillus subtilis HT1 [Lindsay 1977]
- rose cell culture; Rosa sp. [Nagai 1991b]
- spring cabbage; Brassica oleracea var. capitata [Nagai 1991b]
- wheat germ; Triticum aestivum [Nagai 1991b]
- A0A0J9X7D2; Geotrichum candidum [Koehler 2017]
- A1BPP9 (gene hisD); Geotrichum candidum [Pahwa 2010]
- HDH (P24226) (var. capitata); Brassica oleracea [Koehler 2017]
- hisD (P06988); Escherichia coli [Barbosa 2002, Koehler 2017]
- hisD (P10370); Salmonella enterica subsp. enterica serovar Typhimurium [Koehler 2017]
- hisD (P9WNW9); Mycobacterium tuberculosis, Mycobacterium tuberculosis H37Rv [Lunardi 2016, Koehler 2017]
- hisD (P9WNW9) (gene hisD); Mycobacterium tuberculosis, Mycobacterium tuberculosis H37Rv [Nunes 2011]
- hisD (Q63Q86); Burkholderia pseudomallei, Burkholderia pseudomallei K96243 [Koehler 2017]
- hisD (Q8G2R2); Brucella suis bv. 1, Brucella suis bv. 1 1330 [D'Ambrosio 2014]
- hisD (Q8G2R2) (biovar 1); Brucella suis, Brucella suis 1330 [Koehler 2017]
- MTR_2g030520 (G7IKX3); Medicago truncatula [Ruszkowski 2017]

Reaction and mechanism:
- L-histidinol + 2 NAD+ + H2O = L-histidine + 2 NADH + 2 H+ (also oxidizes L-histidinal); Bos taurus [Wadud 2002]
- L-histidinol + 2 NAD+ + H2O = L-histidine + 2 NADH + 2 H+ (bi uni uni bi ping pong mechanism, recombinant histidinol dehydrogenase); Brassica oleracea [Kheirolomoom 1994]
- L-histidinol + 2 NAD+ + H2O = L-histidine + 2 NADH + 2 H+ (bi uni uni bi ping-pong enzyme mechanism for MtHisD-catalyzed chemical reaction, involves abstraction of the hydroxyl group proton of L-histidinol by His336 and concomitant hydride transfer from the reactive carbon (carbon bound to the hydroxyl group that upon hydride transfer adopts the sp2 configuration) to NAD+, forming L-histidinaldehyde and transiently protonated His336); Mycobacterium tuberculosis [Nunes 2011]
- L-histidinol + 2 NAD+ + H2O = L-histidine + 2 NADH + 2 H+ (fast reversible oxidation of L-histidanol, followed by slow irreversible hydride transfer from the intermediate L-histidinal); Salmonella enterica subsp. enterica serovar Typhimurium [Grubmeyer 1999]
- L-histidinol + 2 NAD+ + H2O = L-histidine + 2 NADH + 2 H+ (reaction mechanism, amino acid residues Glu326 and His327 are involved in catalysis); Escherichia coli [Barbosa 2002]
- L-histidinol + 2 NAD+ + H2O = L-histidine + 2 NADH + 2 H+ (the enzyme catalyzes the sequential NAD-dependent oxidations of L-histidinol to L-histidinaldehyde and then to L-histidine using a bi-uni-uni-bi ping pong kinetic mechanism); Brucella sp., Escherichia coli, Geotrichum candidum, Mycobacterium tuberculosis, Salmonella enterica subsp. enterica serovar Typhimurium, Burkholderia pseudomallei, Brucella suis, Brassica oleracea [Koehler 2017]
- L-histidinol + 2 NAD+ + H2O = L-histidine + 2 NADH + 3 H+ (enzyme HisD from Mycobacterium tuberculosis follows a bi uni uni bi ping-pong mechanism in which L-histidinol is the first substrate to bind and L-histidine the last product to dissociate, the amino acid side chains of His336 and Glu335 are likely involved in catalysis and/or substrate binding); Mycobacterium tuberculosis [Lunardi 2016]

Natural substrates and products:
- L-histidinal + NAD+ + H2O -> L-histidine + NADH + H+ (reaction intermediate); Brassica oleracea, Salmonella enterica subsp. enterica serovar Typhimurium, Asparagus officinalis, Triticum aestivum, Cucumis sativus, Lactuca sativa, Solanum melongena, Rosa sp., Brassica oleracea var. capitata, Escherichia coli, Bacillus subtilis, Geobacillus stearothermophilus, [Bacillus] caldolyticus, Sporosarcina psychrophila, Bacillus subtilis HT1, Paenarthrobacter histidinolovorans [Kanaori 1997, Kheirolomoom 1994, Nagai 1994, Nagai 1993, Nagai 1992, Nagai 1991a, Nagai 1991b, Grubmeyer 1986, Görisch 1985, Andorn 1982, Burger 1981, Burger 1979, Bitar 1977, Lindsay 1977, Yang 1973, Loper 1965, Adams 1954]
- L-histidinal + NAD+ + H2O => L-histidine + NADH + H+ (enzyme is responsible for catalysis of the terminal step in L-histidine biosynthesis, being performed in 2 sequential reactions via the intermediate L-histidinal); Bos taurus [Wadud 2002]
- L-histidinal + NAD+ + H2O => L-histidine + NADH + H+ (reaction intermediate); Salmonella enterica subsp. enterica serovar Typhimurium [Grubmeyer 1999]
- L-histidinal + NAD+ + H2O; comment, then products: reaction intermediate L-histidine + NADH + H+; Salmonella enterica subsp. enterica serovar Typhimurium [Feingold 1981]
- L-histidinol + 2 NAD+ + H2O -> L-histidine + 2 NADH + 2 H+; Brassica oleracea, Salmonella enterica subsp. enterica serovar Typhimurium, Asparagus officinalis, Triticum aestivum, Cucumis sativus, Lactuca sativa, Solanum melongena, Rosa sp., Brassica oleracea var. capitata, Escherichia coli, Bacillus subtilis, Geobacillus stearothermophilus, [Bacillus] caldolyticus, Sporosarcina psychrophila, Bacillus subtilis HT1, Paenarthrobacter histidinolovorans [Kanaori 1997, Kheirolomoom 1994, Nagai 1994, Nagai 1993, Nagai 1992, Nagai 1991a, Nagai 1991b, Grubmeyer 1986, Görisch 1985, Andorn 1982, Feingold 1981, Burger 1981, Burger 1979, Bitar 1977, Lindsay 1977, Yang 1973, Loper 1965, Adams 1954]
- L-histidinol + 2 NAD+ + H2O -> L-histidine + 2 NADH + 2 H+ (part of L-histidine biosynthesis); Escherichia coli [Barbosa 2002]
- L-histidinol + 2 NAD+ + H2O -> L-histidine + 2 NADH + 3 H+; Brucella suis, Brucella suis bv. 1, Brucella suis bv. 1 1330, Mycobacterium tuberculosis, Mycobacterium tuberculosis H37Rv, Brucella sp., Escherichia coli, Geotrichum candidum, Salmonella enterica subsp. enterica serovar Typhimurium, Burkholderia pseudomallei, Brassica oleracea, Brucella suis 1330, Burkholderia pseudomallei K96243 [Abdo 2011, D'Ambrosio 2014, Turtaut 2014, Lunardi 2016, Koehler 2017]
- L-histidinol + 2 NAD+ + H2O -> L-histidine + 2 NADH + 3 H+ (via L-histidinaldehyde intermediate); Mycobacterium tuberculosis, Mycobacterium tuberculosis H37Rv [Nunes 2011]
- L-histidinol + 2 NAD+ + H2O => L-histidine + 2 NADH + 2 H+; Salmonella enterica subsp. enterica serovar Typhimurium [Grubmeyer 1999]
- L-histidinol + NAD+ => L-histidinal + NADH + H+ (enzyme is responsible for catalysis of the terminal step in L-histidine biosynthesis, being performed in 2 sequential reactions via the intermediate L-histidinal); Bos taurus [Wadud 2002]

Substrates and products:
- active site binding structure for substrates L-histidinol, L-histamine, and L-histidine, NMR study; Escherichia coli [Koehler 2017]
- imidazole-containing substrate analogues are likely to bind to free enzyme; Mycobacterium tuberculosis, Mycobacterium tuberculosis H37Rv [Lunardi 2016]
- ligand-protein interactions in the active site of GcHDH, molecular docking, overview; Geotrichum candidum [Pahwa 2010]
- L-histidinal + NAD+ + H2O -> L-histidine + NADH + H+; Brassica oleracea, Salmonella enterica subsp. enterica serovar Typhimurium, Asparagus officinalis, Triticum aestivum, Cucumis sativus, Lactuca sativa, Solanum melongena, Rosa sp., Brassica oleracea var. capitata, Escherichia coli, Bacillus subtilis, Geobacillus stearothermophilus, [Bacillus] caldolyticus, Sporosarcina psychrophila, Bacillus subtilis HT1, Paenarthrobacter histidinolovorans [Kanaori 1997, Kheirolomoom 1994, Nagai 1994, Nagai 1993, Nagai 1992, Nagai 1991a, Nagai 1991b, Grubmeyer 1986, Görisch 1985, Andorn 1982, Feingold 1981, Burger 1981, Burger 1979, Bitar 1977, Lindsay 1977, Yang 1973, Loper 1965, Adams 1954]
- L-histidinal + NAD+ + H2O => L-histidine + NADH + H+; Salmonella enterica subsp. enterica serovar Typhimurium, Bos taurus [Grubmeyer 1999, Wadud 2002]
- L-histidinal + NAD+ + H2O reaction intermediate; products: L-histidine + NADH + H+; Salmonella enterica subsp. enterica serovar Typhimurium [Feingold 1981]
- L-histidinol + 2 NAD+ + H2O -> L-histidine + 2 NADH + 2 H+; Salmonella enterica subsp. enterica serovar Typhimurium [Feingold 1981]
- L-histidinol + 2 NAD+ + H2O -> L-histidine + 2 NADH + 3 H+; Brucella sp. [Turtaut 2011]
- L-histidinol + 2 NAD+ + H2O -> L-histidine + 2 NADH + 3 H+ (NAD+- and Zn+-dependent conversion of L-histidinol to L-histidine through an L-histidinaldehyde intermediate, leading to the concomitant reduction of 2 NAD+ molecules); Mycobacterium tuberculosis, Mycobacterium tuberculosis H37Rv [Lunardi 2016]
- L-histidinol + 2 NAD+ + H2O -> L-histidine + 2 NADH + 3 H+ (the enzyme is highly specific for histidinol and NAD+); Escherichia coli, Salmonella enterica subsp. enterica serovar Typhimurium [Koehler 2017]
- L-histidinol + 2 NAD+ + H2O -> L-histidine + 2 NADH + 3 H+ (two steps: NAD+-dependent oxidations of L-histidinol to L-histidinaldehyde and subsequently to L-histidine); Brucella suis bv. 1, Brucella suis bv. 1 1330 [D'Ambrosio 2014]
- L-histidinol + NAD+ => L-histidinal + NADH + H+; Bos taurus, Escherichia coli [Wadud 2002, Barbosa 2002]

Cofactors:
- NAD+; Salmonella enterica subsp. enterica serovar Typhimurium, Brassica oleracea, Asparagus officinalis, Triticum aestivum, Cucumis sativus, Lactuca sativa, Solanum melongena, Rosa sp., Brassica oleracea var. capitata, Escherichia coli, Bacillus subtilis, Geobacillus stearothermophilus, [Bacillus] caldolyticus, Sporosarcina psychrophila, Paenarthrobacter histidinolovorans, Brucella sp., Brucella suis, Brucella suis bv. 1, Mycobacterium tuberculosis, Geotrichum candidum, Burkholderia pseudomallei [Grubmeyer 1999, Kanaori 1997, Kheirolomoom 1994, Nagai 1994, Nagai 1993, Nagai 1992, Nagai 1991a, Nagai 1991b, Grubmeyer 1986, Görisch 1985, Andorn 1982, Feingold 1981, Burger 1981, Burger 1979, Bitar 1977, Lindsay 1977, Yang 1973, Loper 1965, Adams 1954, Turtaut 2011, Abdo 2011, D'Ambrosio 2014, Turtaut 2014, Lunardi 2016, Koehler 2017]
- NAD+ (amino acid residues contributing to NAD+ binding include Tyr129, Gly132, and Asn221 for phosphate binding, Gln193 and Asn221 for adenosine sugar binding, and Phe58, Gln193, and Tyr223 for adenine base binding); Mycobacterium tuberculosis [Nunes 2011]
- NAD+ (binding site structure); Escherichia coli [Barbosa 2002]
- NAD+ (the amine group is responsible of the substrate orientation by interacting with the Zn2+ while the overall stabilization of the cation changed between the unbound and bound forms); Mycobacterium tuberculosis [Koehler 2017]
- NAD+ (the amine group is responsible of the substrate orientation by interacting with the Zn2+ while the overall stabilization of the cation changes between the unbound and bound forms); Escherichia coli [Koehler 2017]

Metals and ions:
- the enzyme is metal-dependent, activity of the apo-enzyme can be rescued by addition of Mn2+, Mg2+, Ca2+, and Zn2+, but not by addition of Cd2+, Co2+ and Ni2+, overview; Mycobacterium tuberculosis [Nunes 2011]
- the presence of a divalent metal ion is essential for the enzymatic activity: replacement of the Zn2+ cation with Mg2+, Ni2+, Co2+ or Cu2+ causes a decrease of enzymatic activity, while replacement with Mn2+ or Cd2+ enhances the enzyme activity; Brucella sp., Escherichia coli, Geotrichum candidum, Mycobacterium tuberculosis, Salmonella enterica subsp. enterica serovar Typhimurium, Burkholderia pseudomallei, Brucella suis, Brassica oleracea [Koehler 2017]
- Ca2+ (can partially substitute for Zn2+); Mycobacterium tuberculosis [Nunes 2011]
- Cd2+ (0.02-0.2 mM, 75% increase); Brassica oleracea [Kanaori 1997]
- Cd2+ (activates, to a higher degree than Zn2+); Brucella sp., Escherichia coli, Geotrichum candidum, Mycobacterium tuberculosis, Salmonella enterica subsp. enterica serovar Typhimurium, Burkholderia pseudomallei, Brucella suis, Brassica oleracea [Koehler 2017]
- Co2+ (activates less than Zn2+); Brucella sp., Escherichia coli, Geotrichum candidum, Mycobacterium tuberculosis, Salmonella enterica subsp. enterica serovar Typhimurium, Burkholderia pseudomallei, Brucella suis, Brassica oleracea [Koehler 2017]
- Cu2+ (activates less than Zn2+); Brucella sp., Escherichia coli, Geotrichum candidum, Mycobacterium tuberculosis, Salmonella enterica subsp. enterica serovar Typhimurium, Burkholderia pseudomallei, Brucella suis, Brassica oleracea [Koehler 2017]
- Mg2+ (activates less than Zn2+); Brucella sp., Escherichia coli, Geotrichum candidum, Mycobacterium tuberculosis, Salmonella enterica subsp. enterica serovar Typhimurium, Burkholderia pseudomallei, Brucella suis, Brassica oleracea [Koehler 2017]
- Mg2+ (can partially substitute for Zn2+); Mycobacterium tuberculosis [Nunes 2011]
- Mn2+; Brassica oleracea [Nagai 1992]
- Mn2+ (0.5 mM, 165% increase); Escherichia coli [Andorn 1982]
- Mn2+ (0.5 mM, 26% increase); Brassica oleracea [Nagai 1991b]
- Mn2+ (activates, to a higher degree than Zn2+); Brucella sp., Geotrichum candidum, Mycobacterium tuberculosis, Burkholderia pseudomallei, Brucella suis, Brassica oleracea [Koehler 2017]
- Mn2+ (activates, to a higher degree than Zn2+, which stabilizes the enzyme in its catalytically active form); Escherichia coli, Salmonella enterica subsp. enterica serovar Typhimurium [Koehler 2017]
- Mn2+ (best activating divalent cation); Mycobacterium tuberculosis [Nunes 2011]
- Mn2+ (required); Brucella sp. [Turtaut 2011]
- Ni2+ (activates less than Zn2+); Brucella sp., Escherichia coli, Geotrichum candidum, Mycobacterium tuberculosis, Salmonella enterica subsp. enterica serovar Typhimurium, Burkholderia pseudomallei, Brucella suis, Brassica oleracea [Koehler 2017]
- Zn2+ (0.5 mM, 20% increase); Escherichia coli [Andorn 1982]
- Zn2+ (binding site structure); Escherichia coli [Barbosa 2002]
- Zn2+ (dependent on); Mycobacterium tuberculosis [Lunardi 2016]
- Zn2+ (essential for activity, one Zn atom per subunit); Salmonella enterica subsp. enterica serovar Typhimurium [Nagai 1994]
- Zn2+ (metalloenzyme containing one Zn2+ cation in each subunit. Binding structure analysis); Brucella sp., Escherichia coli, Geotrichum candidum, Mycobacterium tuberculosis, Burkholderia pseudomallei, Brucella suis, Brassica oleracea [Koehler 2017]
- Zn2+ (metalloenzyme containing one Zn2+ cation in each subunit. His261 and His418 are candidates for zinc ion ligands, as affinities for metal ions decrease with substitutions at these residues. Binding structure analysis); Salmonella enterica subsp. enterica serovar Typhimurium [Koehler 2017]
- Zn2+ (required, active site-bound, one Zn2+ ion per monomer. The Zn2+ ion plays a crucial role in the proper positioning of the substrate, binding structure, overview); Brucella suis bv. 1 [D'Ambrosio 2014]
- Zn2+ (required, one Zn2+ bound per subunit of the dimer. Zn2+ ion is octahedrally coordinated to Gln267, His270, Asp369, His428, and two ligands from L-histidinol); Mycobacterium tuberculosis [Nunes 2011]

Activators (+):
- EDTA (118% activity at 0.1 mM, 135% at 1 mM, slightly inhibitory above 10 mM); Mycobacterium tuberculosis [Nunes 2011]

Inhibitors (-):
- 5% dimethyl sulfoxide or methyl N-[(trifluoromethoxy)carbonyl]-L-histidinate trifluoroacetate fails to exert any growth inhibitory activity; Geotrichum candidum [Pahwa 2008]
- design, synthesis and evaluation of 19 potential HDH inhibitors, molecular modeling and docking study, overview; Brucella suis [Abdo 2011]
- exploration of enzyme inhibitors for potential application as antimicrobial drugs; Brucella sp. [Koehler 2017]
- exploration of enzyme inhibitors for potential application as novel antimicrobial drugs; Brassica oleracea, Brucella suis, Burkholderia pseudomallei, Escherichia coli, Geotrichum candidum, Salmonella enterica subsp. enterica serovar Typhimurium [Koehler 2017]
- exploration of enzyme inhibitors for potential application as novel antimicrobial drugs. Enzyme inactivation by chelating agents; Mycobacterium tuberculosis [Koehler 2017]
- screening of substrate analog inhibitors of histidinol dehydrogenase, and docking analysis of these antifungal agents, overview; Geotrichum candidum [Pahwa 2010]
- synthesis and evaluation of alpha-O-arylketones and alpha-S-arylketones derived from histidine; Brucella sp. [Turtaut 2011]
- synthesis of a family of oxo- and thioxo-imidazo[1,5-c]pyrimidines, potential enzyme inhibitors. These oxo- and thioxo-derivatives can improve dramatically the efficiency of the histidine protection pathway for the synthesis of histidine analogues, overview; Brucella suis [Turtaut 2014]
- synthesis of hydrazones derived from L-histidine as enzyme inhibitors in the low micromolar range, overview. Molecular docking study and enzyme-inhibitor complex structure analysis; Mycobacterium tuberculosis [Lunardi 2016]
- (2S)-2-amino-3-(1H-imidazol-4-yl)-N'-(naphthalen-2-ylsulfonyl)propanehydrazide; Brucella suis [Abdo 2008]
- (2S)-2-amino-3-(1H-imidazol-4-yl)-N'-[(4-methylphenyl)sulfonyl]propanehydrazide; Brucella suis [Abdo 2008]
- (2S)-2-amino-N'-(biphenyl-4-ylsulfonyl)-3-(1H-imidazol-4-yl)propanehydrazide; Brucella suis, Mycobacterium tuberculosis [Abdo 2008, Koehler 2017]
- (2S)-2-amino-N'-[(4-bromophenyl)sulfonyl]-3-(1H-imidazol-4-yl)propanehydrazide; Brucella suis [Abdo 2008]
- (3S)-3-amino-1-(2,3,4,5,6-pentafluorophenyloxy)-4-(1H-imidazol-4-yl)butan-2-one dihydrochloride; Brucella sp. [Turtaut 2011]
- (3S)-3-amino-1-(2,3,4,5,6-pentafluorophenylthio)-4-(1H-imidazol-4-yl)butan-2-one dihydrochloride; Brucella sp. [Turtaut 2011]
- (3S)-3-amino-1-(2,4-difluorophenyl)-4-(1H-imidazol-4-yl)butan-2-one; Brucella suis [Turtaut 2014]
- (3S)-3-amino-1-(4-bromophenoxy)-4-(1H-imidazol-4-yl)butan-2-one dihydrochloride; Brucella sp. [Turtaut 2011]
- (3S)-3-amino-1-(4-bromophenyl)-4-(1H-imidazol-4-yl)butan-2-one; Brucella suis [Turtaut 2014]
- (3S)-3-amino-1-(4-bromophenylthio)-4-(1H-imidazol-4-yl)butan-2-one dihydrochloride; Brucella sp. [Turtaut 2011]
- (3S)-3-amino-1-(4-chlorophenyl)-4-(1H-imidazol-4-yl)butan-2-one; Brucella suis [Turtaut 2014]
- (3S)-3-amino-1-(4-fluorophenoxy)-4-(1H-imidazol-4-yl)butan-2-one dihydrochloride; Brucella sp. [Turtaut 2011]
- (3S)-3-amino-1-(4-fluorophenylthio)-4-(1H-imidazol-4-yl)butan-2-one dihydrochloride; Brucella sp. [Turtaut 2011]
- (3S)-3-amino-1-(4-hydroxyphenyl)-4-(1H-imidazol-4-yl)butan-2-one; Brassica oleracea [Koehler 2017]
- (3S)-3-amino-1-([1,1'-biphenyl]-4-yl)-4-(1H-imidazol-4-yl)butan-2-one; Brucella suis [Turtaut 2014]
- (3S)-3-amino-1-[4-(benzyloxy)phenyl]-4-(1H-imidazol-4-yl)butan-2-one; Brucella suis, Mycobacterium tuberculosis [Abdo 2011, Koehler 2017]
- (3S)-3-amino-1-[4-(benzyloxy)phenyl]-4-(1H-imidazol-4-yl)butan-2-one (a nanomolar inhibitor, binding structure, overview); Brucella suis bv. 1 [D'Ambrosio 2014]
- (3S)-3-amino-1-[4-(benzyloxy)phenyl]-4-(1H-imidazol-4-yl)butan-2-one (causes strong in vivo inhibition and growth inhibition); Brucella sp. [Koehler 2017]
- (3S)-3-amino-1-[4-(biphenyl-4-ylethynyl)phenyl]-4-(1H-imidazol-4-yl)butan-2-one; Brucella suis [Abdo 2011]
- (3S)-3-amino-1-[4-(biphenyl-4-ylmethoxy)phenyl]-4-(1H-imidazol-4-yl)butan-2-one; Brucella suis [Abdo 2011]
- (3S)-3-amino-1-[4-[(4-bromobenzyl)oxy]phenyl]-4-(1H-imidazol-4-yl)butan-2-one; Brucella suis [Abdo 2011]
- (3S)-3-amino-1-[4-[(4-butylbenzyl)oxy]phenyl]-4-(1H-imidazol-4-yl)butan-2-one (50% inhibition of pathogen growth in minimal medium at 0.5 mM); Brucella suis [Abdo 2011]
- (3S)-3-amino-1-[4-[(4-tert-butylphenyl)ethynyl]phenyl]-4-(1H-imidazol-4-yl)butan-2-one (30% inhibition of pathogen growth in minimal medium at 0.5 mM); Brucella suis [Abdo 2011]
- (3S)-3-amino-1-[4-[(E)-2-(biphenyl-4-yl)ethenyl]phenyl]-4-(1H-imidazol-4-yl)butan-2-one; Brucella suis [Abdo 2011]
- (3S)-3-amino-1-hydroxy-4-(1H-imidazol-4-yl)butan-2-one dihydrochloride; Brucella sp. [Turtaut 2011]
- (3S)-3-amino-1-thio-4-(1H-imidazol-4-yl)butan-2-one dihydrochloride; Brucella sp. [Turtaut 2011]
- (3S)-3-amino-4-(1H-imidazol-4-yl)-1-(4-[(E)-2-[4-(trifluoromethyl)phenyl]ethenyl]phenyl)butan-2-one; Brucella suis [Abdo 2011]
- (3S)-3-amino-4-(1H-imidazol-4-yl)-1-(4-[[4-(naphthalen-2-yl)benzyl]oxy]phenyl)butan-2-one (complete inhibition of pathogen growth in minimal medium at 0.5 mM); Brucella suis [Abdo 2011]
- (3S)-3-amino-4-(1H-imidazol-4-yl)-1-(4-[[4-(trifluoromethyl)benzyl]oxy]phenyl)butan-2-one (70% inhibition of pathogen growth in minimal medium at 0.5 mM); Brucella suis [Abdo 2011]
- (3S)-3-amino-4-(1H-imidazol-4-yl)-1-(4-methylphenyl)butan-2-one; Brucella suis [Turtaut 2014]
- (3S)-3-amino-4-(1H-imidazol-4-yl)-1-(naphthalen-2-yloxy)butan-2-one dihydrochloride; Brucella sp. [Turtaut 2011]
- (3S)-3-amino-4-(1H-imidazol-4-yl)-1-(naphthalen-2-ylthio)butan-2-one dihydrochloride; Brucella sp. [Turtaut 2011]
- (3S)-3-amino-4-(1H-imidazol-4-yl)-1-(p-tolyloxy)butan-2-one dihydrochloride; Brucella sp. [Turtaut 2011]
- (3S)-3-amino-4-(1H-imidazol-4-yl)-1-(phenyloxy)butan-2-one dihydrochloride; Brucella sp. [Turtaut 2011]
- (3S)-3-amino-4-(1H-imidazol-4-yl)-1-(phenylthio)butan-2-one dihydrochloride; Brucella sp. [Turtaut 2011]
- (3S)-3-amino-4-(1H-imidazol-4-yl)-1-(tolylthio)butan-2-one dihydrochloride; Brucella sp. [Turtaut 2011]
- (3S)-3-amino-4-(1H-imidazol-4-yl)-1-[4-(2-phenylethyl)phenyl]butan-2-one; Brucella suis [Abdo 2011]
- (3S)-3-amino-4-(1H-imidazol-4-yl)-1-[4-(7-phenylhept-1-yn-1-yl)phenyl]butan-2-one; Brucella suis [Turtaut 2014]
- (3S)-3-amino-4-(1H-imidazol-4-yl)-1-[4-(phenylethynyl)phenyl]butan-2-one (complete inhibition of pathogen growth in minimal medium at 0.5 mM); Brucella suis [Abdo 2011]
- (3S)-3-amino-4-(1H-imidazol-4-yl)-1-[4-[(1E)-3-phenylprop-1-en-1-yl]phenyl]butan-2-one; Brucella suis [Abdo 2011]
- (3S)-3-amino-4-(1H-imidazol-4-yl)-1-[4-[(4-methoxybenzyl)oxy]phenyl]butan-2-one (30% inhibition of pathogen growth in minimal medium at 0.5 mM); Brucella suis [Abdo 2011]
- (3S)-3-amino-4-(1H-imidazol-4-yl)-1-[4-[(4-methylbenzyl)oxy]phenyl]butan-2-one (30% inhibition of pathogen growth in minimal medium at 0.5 mM); Brucella suis [Abdo 2011]
- (3S)-3-amino-4-(1H-imidazol-4-yl)-1-[4-[(4-methylphenyl)ethynyl]phenyl]butan-2-one; Brucella suis [Abdo 2011]
- (3S)-3-amino-4-(1H-imidazol-4-yl)-1-[4-[(4-pentylphenyl)ethynyl]phenyl]butan-2-one (30% inhibition of pathogen growth in minimal medium at 0.5 mM); Brucella suis [Abdo 2011]
- (3S)-3-amino-4-(1H-imidazol-4-yl)-1-[4-[(4-phenoxybenzyl)oxy]phenyl]butan-2-one (70% inhibition of pathogen growth in minimal medium at 0.5 mM); Brucella suis [Abdo 2011]
- (3S)-3-amino-4-(1H-imidazol-4-yl)-1-[4-[(E)-2-(4-methylphenyl)ethenyl]phenyl]butan-2-one (complete inhibition of pathogen growth in minimal medium at 0.5 mM); Brucella suis [Abdo 2011]
- (3S)-3-amino-4-(1H-imidazol-4-yl)-1-[4-[(E)-2-phenylethenyl]phenyl]butan-2-one; Brucella suis [Abdo 2011]
- (3S)-3-amino-4-(1H-imidazol-4-yl)-1-[4-[4-(phenylethynyl)benzyl]phenyl]butan-2-one; Mycobacterium tuberculosis [Koehler 2017]
- (3S)-3-amino-4-(1H-imidazol-4-yl)-1-[4-[4-(phenylethynyl)benzyl]phenyl]butan-2-one (causes strong in vivo inhibition and growth inhibition); Brucella sp. [Koehler 2017]
- (3S)-3-amino-4-(1H-imidazol-4-yl)-1-phenylbutan-2-one; Escherichia coli [Koehler 2017]
- (3S)-3-amino-4-(1H-imidazol-4-yl)butan-2-one; Salmonella enterica subsp. enterica serovar Typhimurium [Koehler 2017]
- (7R)-1,3-diiodo-5-oxo-5,6,7,8-tetrahydroimidazo[1,5-c]pyrimidine-7-carboxylic acid (weaker inhibitor); Geotrichum candidum [Pahwa 2008]
- (7S)-7-[(2,4-difluorophenyl)acetyl]-7,8-dihydroimidazo[1,5-c]pyrimidin-5(6H)-one; Brucella suis [Turtaut 2014]
- (7S)-7-[(4-bromophenyl)acetyl]-7,8-dihydroimidazo[1,5-c]pyrimidin-5(6H)-one; Brucella suis [Turtaut 2014]
- (7S)-7-[(4-chlorophenyl)acetyl]-7,8-dihydroimidazo[1,5-c]pyrimidin-5(6H)-one; Brucella suis [Turtaut 2014]
- (7S)-7-[(4-methylphenyl)acetyl]-7,8-dihydroimidazo[1,5-c]pyrimidin-5(6H)-one; Brucella suis [Turtaut 2014]
- (7S)-7-[([1,1'-biphenyl]-4-yl)acetyl]-7,8-dihydroimidazo[1,5-c]pyrimidin-5(6H)-one; Brucella suis [Turtaut 2014]
- (7S)-7-[[4-(7-phenylhept-1-yn-1-yl)phenyl]acetyl]-7,8-dihydroimidazo[1,5-c]pyrimidin-5(6H)-one; Brucella suis [Turtaut 2014]
- (8S)-8-[2-(biphenyl-4-yl)ethanethioyl]-7,8-dihydroimidazo[1,5-c]pyrimidine-5(6H)-thione; Mycobacterium tuberculosis [Koehler 2017]
- (S)-3-amino-1-(4-(benzyloxy)phenyl)-4-(1H-imidazol-4-yl)butan-2-one; Brucella suis [Abdo 2008]
- (S)-3-amino-1-(4-bromophenyl)-4-(1H-imidazol-4-yl)butan-2-one; Brucella suis [Abdo 2008]
- (S)-3-amino-1-(4-bromophenyl)-4-(1H-imidazol-4-yl)butan-2-one (growth of cells is inhibited in minimal medium, multiplication of cells in human macrophages is totally abolished. No biological effect in rich medium); Brucella suis [Joseph 2007]
- (S)-3-amino-1-(4-chlorophenyl)-4-(1H-imidazol-4-yl)butan-2-one; Brucella suis [Abdo 2008]
- (S)-3-amino-1-(4-chlorophenyl)-4-(1H-imidazol-4-yl)butan-2-one (growth of cells is inhibited in minimal medium, multiplication of cells in human macrophages is totally abolished. No biological effect in rich medium); Brucella suis [Joseph 2007]
- (S)-3-amino-1-(4-fluorophenyl)-4-(1H-imidazol-4-yl)butan-2-one; Brucella suis [Abdo 2008]
- (S)-3-amino-4-(1H-imidazol-4-yl)-1-(4-phenoxyphenyl)butan-2-one; Brucella suis [Abdo 2008]
- (S)-3-amino-4-(1H-imidazol-4-yl)-1-(naphthalen-2-yl)butan-2-one; Brucella suis [Abdo 2008]
- (S)-3-amino-4-(1H-imidazol-4-yl)-1-(naphthalen-2-yl)butan-2-one (growth of cells is inhibited in minimal medium, multiplication of cells in human macrophages is totally abolished. No biological effect in rich medium); Brucella suis [Joseph 2007]
- (S)-3-amino-4-(1H-imidazol-4-yl)-1-p-tolylbutan-2-one; Brucella suis [Abdo 2008]
- 1,10-phenanthroline (54% inhibition at 1 mM, 96% at 5 mM); Mycobacterium tuberculosis [Nunes 2011]
- 1,3-diiodo-5-oxo-5,6,7,8-tetrahydroimidazo[1,5-c]pyrimidine-7-carboxylic acid; Geotrichum candidum [Pahwa 2010]
- 2-(2,4-difluorophenyl)-1-[(7S)-5-sulfanylidene-5,6,7,8-tetrahydroimidazo[1,5-c]pyrimidin-7-yl]ethan-1-one; Brucella suis [Turtaut 2014]
- 2-(4-bromophenyl)-1-[(7S)-5-sulfanylidene-5,6,7,8-tetrahydroimidazo[1,5-c]pyrimidin-7-yl]ethan-1-one; Brucella suis [Turtaut 2014]
- 2-(4-chlorophenyl)-1-[(7S)-5-sulfanylidene-5,6,7,8-tetrahydroimidazo[1,5-c]pyrimidin-7-yl]ethan-1-one; Brucella suis [Turtaut 2014]
- 2-(4-methylphenyl)-1-[(7S)-5-sulfanylidene-5,6,7,8-tetrahydroimidazo[1,5-c]pyrimidin-7-yl]ethan-1-one; Brucella suis [Turtaut 2014]
- 2-([1,1'-biphenyl]-4-yl)-1-[(7S)-5-sulfanylidene-5,6,7,8-tetrahydroimidazo[1,5-c]pyrimidin-7-yl]ethan-1-one; Brucella suis [Turtaut 2014]
- 2-[4-(7-phenylhept-1-yn-1-yl)phenyl]-1-[(7S)-5-sulfanylidene-5,6,7,8-tetrahydroimidazo[1,5-c]pyrimidin-7-yl]ethan-1-one; Brucella suis [Turtaut 2014]
- 2-amino-3-(1H-imidazol-4-yl)-N'-[(E)-(4-methoxyphenyl)methylidene]propanehydrazide; Mycobacterium tuberculosis [Lunardi 2016]
- 2-amino-3-(1H-imidazol-4-yl)-N'-[(E)-(4-methylphenyl)methylidene]propanehydrazide; Mycobacterium tuberculosis [Lunardi 2016]
- 2-amino-3-(1H-imidazol-4-yl)-N'-[(E)-(4-nitrophenyl)methylidene]propanehydrazide; Mycobacterium tuberculosis [Lunardi 2016]
- 2-amino-3-(1H-imidazol-4-yl)-N'-[(E)-(4-phenoxyphenyl)methylidene]propanehydrazide; Mycobacterium tuberculosis [Lunardi 2016]
- 2-amino-3-(1H-imidazol-4-yl)-N'-[(E)-(naphthalen-2-yl)methylidene]propanehydrazide; Mycobacterium tuberculosis [Lunardi 2016]
- 2-amino-3-(1H-imidazol-4-yl)-N'-[(E)-phenylmethylidene]propanehydrazide (non-preferred name); Mycobacterium tuberculosis [Lunardi 2016]
- 2-amino-N'-[(E)-(2-hydroxyphenyl)methylidene]-3-(1H-imidazol-4-yl)propanehydrazide; Mycobacterium tuberculosis [Lunardi 2016]
- 2-amino-N'-[(E)-(4-bromophenyl)methylidene]-3-(1H-imidazol-4-yl)propanehydrazide; Mycobacterium tuberculosis [Lunardi 2016]
- 2-amino-N'-[(E)-(4-chlorophenyl)methylidene]-3-(1H-imidazol-4-yl)propanehydrazide; Mycobacterium tuberculosis [Lunardi 2016]
- 2-amino-N'-[(E)-(4-fluorophenyl)methylidene]-3-(1H-imidazol-4-yl)propanehydrazide; Mycobacterium tuberculosis [Lunardi 2016]
- 2-amino-N'-[(E)-[4-(dimethylamino)phenyl]methylidene]-3-(1H-imidazol-4-yl)propanehydrazide; Mycobacterium tuberculosis [Lunardi 2016]
- 3-(1H-imidazol-4-yl)propanoic acid; Geotrichum candidum [Pahwa 2010]
- 5-oxo-5,6,7,8-tetrahydroimidazo[1,5-c]pyrimidine-7-carboxylic acid (i.e. RJ-278); Geotrichum candidum [Pahwa 2010]
- 7,8-dihydroimidazo[1,5-c]pyrimidin-5(6H)-one; Geotrichum candidum [Pahwa 2010]
- 7,8-dihydroimidazo[1,5-c]pyrimidin-5(6H)-one (most active inhibitor); Geotrichum candidum [Pahwa 2008]
- 7-chloro-4-nitro-2,1,3-benzoxadiazole (0.1 mM, pseudo first order inactivation, binds to Cys-116 in active site); Salmonella enterica subsp. enterica serovar Typhimurium [Grubmeyer 1986]
- Ba2+ (0.5 mM, 35% inhibition); Brassica oleracea [Nagai 1991b]
- Borate (10 mM, 90% inhibition); Paenarthrobacter histidinolovorans [Adams 1954]
- Ca2+; Brassica oleracea [Nagai 1992]
- Ca2+ (0.5 mM, 64% inhibition); Brassica oleracea [Nagai 1991b]

References:
[Grubmeyer 1999] Grubmeyer, C.; Teng, H.; Biochemistry 38, 7355-7362 (1999) Mechanism of Salmonella typhimurium histidinol dehydrogenase: kinetic isotope effects and pH profiles
[Kanaori 1997] Kanaori, K.; Ohta, D.; Nosaka, A.Y. Effect of excess cadmium ion on the metal binding site of cabbage histidinol dehydrogenase studie by 113Cd-NMR spectroscopy (1997), FEBS Lett., 412, 301-304.
[Kheirolomoom 1994] Kheirolomoom, A.; Mano, J.; Nagai, A.; Ogawa, A.; Iwasaki, G.; Ohta, D.; Arch. Biochem. Biophys. 312, 493-500 (1994) Steady-state kinetics of cabbage histidinol dehydrogenase
[Nagai 1994] Nagai, A.; Ohta, D. Histidinol dehydrogenase loses its catalytic function through the mutation of His261-Asn due to its inability to ligate the essential Zn (1994), J. Biochem., 115, 22-25.
[Nagai 1993] Nagai, A.; Kheirolomoom, A.; Ohta, D. Site-directed mutagenesis shows that the conserved cysteine residues of histidinol dehydrogensae are not essential for catalysis (1993), J. Biochem., 114, 856-861.
[Nagai 1992] Nagai, A.; Suzuku, K.; Ward, E.; Moyer, M.; Hashimoto, M.; Mano, J.; Ohta, D.; Scheidegger, A.; Arch. Biochem. Biophys. 295, 235-239 (1992) Overexpression of plant histidinol dehydrogenase using baculovirus expression vector system
[Nagai 1991a] Nagai, A.; Ward, E.; Beck, J.; Tada, S.; Chang, J.; Scheidegger, A. Structural and functional conservation of histidinol dehydrogenase between plants and microbes (1991), Proc. Natl. Acad. Sci. USA, 88, 4133-4137.
[Nagai 1991b] Nagai, A.; Scheidegger, A. Purification and characterization of histidinol dehydrogenase from cabbage (1991), Arch. Biochem. Biophys., 284, 127-132.
[Grubmeyer 1986] Grubmeyer, C.T.; Gray, W.R. A cysteine residue (cysteine-116) in the histidinol binding site of histidinoldehydrogenase (1986), Biochemistry, 25, 4778-4784.
[Görisch 1985] Görisch, H.; Hölke, W. Binding of histidinal to histidinol dehydrogenase (1985), Eur. J. Biochem., 150, 305-308.
[Andorn 1982] Andorn, N.; Aronovitch, J. Purification and properties of histidinol dehydrogenase from Escherichia coli B (1982), J. Gen. Microbiol., 128, 579-584.
[Feingold 1981] Feingold, D.S.; Franzen, J.S. Pyridine nucleotide-linked four-electron transfer dehydrogenases (1981), Trends Biochem. Sci., 6, 103-105.
[Burger 1981] Burger, E.; G๖risch, H. Evidence for an essential lysine at the active site of L-histidinol:NAD+ oxidoreductase; a bifunctional dehydrogenase (1981), Eur. J. Biochem., 118, 125-130.
[Burger 1979] Burger, E.; G๖risch, H.; Lingens, The catalytically active form of histidinol dehydrogenase from Salmonella typhimurium (1979), Biochem. J., 181, 771-774.
[Bitar 1977] Bitar, K.G.; Firca, J.R.; Loper, J.C. Histidinol dehydrogenase from salmonella typhimurium and escherichia coli. Purification, some characteristics and the amino acid sequence around a reactive thiol group (1977), Biochim. Biophys. Acta, 493, 429-440.
[Lindsay 1977] Lindsay, J.A.; Creaser, E.H. Purification and properties of histidinol dehydrogenases from psychrophilic, mesophilic and thermophilic bacilli (1977), Biochem. J., 165, 247-253.
[Yang 1973] Yang, H.J.; Lee, B.; Haslam, J.L. Studies on histidinol dehydrogenase preliminary crystallographic data (1973), J. Mol. Biol., 81, 517-519.
[Loper 1965] Loper, J.C.; Adams, E.; J. Biol. Chem. 240, 788-795 (1965) Purification and properties of histidinol dehydrogenase from Salmonella typhimurium
[Adams 1954] Adams, E. The enzymatic synthesis of histidine from histidinol (1954), J. Biol. Chem., 209, 829-846.
[Wadud 2002] Wadud, S.; Or-Rashid, M.M.; Onodera, R. Method for determination of histidine in tissues by isocratic high-performance liquid chromatography and its application to the measurement of histidinol dehydrogenase activity in six cattle organs (2002), J. Chromatogr. B, 767, 369-374.
[Barbosa 2002] Barbosa, J.A.; Sivaraman, J.; Li, Y.; Larocque, R.; Matte, A.; Schrag, J.D.; Cygler, M.; Proc. Natl. Acad. Sci. USA 99, 1859-1864 (2002) Mechanism of action and NAD+-binding mode revealed by the crystal structure of L-histidinol dehydrogenase
[Joseph 2007] Joseph, P.; Abdo, M.R.; Boigegrain, R.A.; Montero, J.L.; Winum, J.Y.; Koehler, S. Targeting of the Brucella suis virulence factor histidinol dehydrogenase by histidinol analogues results in inhibition of intramacrophagic multiplication of the pathogen (2007), Antimicrob. Agents Chemother., 51, 3752-3755.
[Abdo 2008] Abdo, M.R.; Joseph, P.; Boigegrain, R.A.; Montero, J.L.; Kohler, S.; Winum, J.Y. Brucella suis histidinol dehydrogenase: Synthesis and inhibition studies of substituted N-L-histidinylphenylsulfonyl hydrazide (2008), J. Enzyme Inhib. Med. Chem., 23, 357-361.
[Pahwa 2008] Pahwa, S.; Chavan, A.G.; Jain, R.; Roy, N. Target-specific anti-fungal discovery by targeting Geotrichum candidum histidinol dehydrogenase: a hybrid approach (2008), Chem. Biol. Drug Des., 72, 229-234.
[Pahwa 2010] Pahwa, S.; Kaur, S.; Jain, R.; Roy, N. Structure based design of novel inhibitors for histidinol dehydrogenase from Geotrichum candidum (2010), Bioorg. Med. Chem. Lett., 20, 3972-3976.
[Nunes 2011] Nunes, J.E.; Ducati, R.G.; Breda, A.; Rosado, L.A.; de Souza, B.M.; Palma, M.S.; Santos, D.S.; Basso, L.A. Molecular, kinetic, thermodynamic, and structural analyses of Mycobacterium tuberculosis hisD-encoded metal-dependent dimeric histidinol dehydrogenase (EC 1.1.1.23) (2011), Arch. Biochem. Biophys., 512, 143-153.
[Turtaut 2011] Turtaut, F.; Ouahrani-Bettache, S.; Montero, J.; Köhler, S.; Winum, J. Synthesis and biological evaluation of a new class of anti-brucella compounds targeting histidinol dehydrogenase: alpha-O-arylketones and alpha-S-arylketones derived from histidine (2011), MedChemComm, 2, 995-1000.
[Abdo 2011] Abdo, M.R.; Joseph, P.; Mortier, J.; Turtaut, F.; Montero, J.L.; Masereel, B.; Koehler, S.; Winum, J.Y. Anti-virulence strategy against Brucella suis: synthesis, biological evaluation and molecular modeling of selective histidinol dehydrogenase inhibitors (2011), Org. Biomol. Chem., 9, 3681-3690.
[D'Ambrosio 2014] D'Ambrosio, K.; Lopez, M.; Dathan, N.A.; Ouahrani-Bettache, S.; Koehler, S.; Ascione, G.; Monti, S.M.; Winum, J.Y.; De Simone, G. Structural basis for the rational design of new anti-Brucella agents: the crystal structure of the C366S mutant of L-histidinol dehydrogenase from Brucella suis (2014), Biochimie, 97, 114-120.
[Turtaut 2014] Turtaut, F.; Lopez, M.; Ouahrani-Bettache, S.; Koehler, S.; Winum, J.Y. Oxo- and thiooxo-imidazo[1,5-c]pyrimidine molecule library: beyond their interest in inhibition of Brucella suis histidinol dehydrogenase, a powerful protection tool in the synthesis of histidine analogues (2014), Bioorg. Med. Chem. Lett., 24, 5008-5010.
[Lunardi 2016] Lunardi, J.; Borges Martinelli, L.; Raupp, A.; Sacconi Nunes, J.; Rostirolla, D.; Saraiva Macdo Timmers, L.; Villela, A.; Pissinate, K.; Limberger, J.; Norberto De Souza, O.; Basso, L.; Santos, D.; Machado, P. Mycobacterium tuberculosis histidinol dehydrogenase: Biochemical characterization and inhibition studies (2016), RSC Adv., 6, 28406-28418.
[Koehler 2017] Koehler, S.; Dessolin, J.; Winum, J. Inhibitors of histidinol dehydrogenase (2017), Top. Med. Chem., 22, 35-46.
[Ruszkowski 2017] Ruszkowski, M.; Dauter, Z. Structures of Medicago truncatula L-histidinol dehydrogenase show rearrangements required for NAD+ binding and the cofactor positioned to accept a hydride (2017), Sci. Rep., 7, 10476 .